# NT5DC1
Organism: Homo sapiens
Identifier: Q5TFE4
Protein name: 5'-nucleotidase domain-containing protein 1

Regulation collected from pathway and interaction resources:
- AR (Androgen receptor) regulates transcription of NT5DC1 [HTRIdb; PMID 20610535]
- hsa-miR-15a-5p targets the mRNA of NT5DC1 [miRecords; PMID 18362358]
- hsa-miR-16 targets the mRNA of NT5DC1 [miRecords; PMID 18362358]

Intercellular roles and location: intracellular